slc26a5 (ZFIN:ZDB-GENE-030131-1566)
GO-CAM causal activity model. Organism: Danio rerio.

Annotated activities:
- slc26a5 acts causally upstream of or within regulation of membrane potential [PMID 17272340]
- slc26a5 acts causally upstream of or within sulfate transmembrane transport [PMID 17442754]
- slc26a5 acts causally upstream of or within oxalate transport [PMID 17442754]
- slc26a5 acts causally upstream of or within chloride transport [PMID 17442754]
- slc26a5 has monoatomic ion transmembrane transporter activity [PMID 17272340]
- slc26a5 has oxalate transmembrane transporter activity [PMID 17442754]
- slc26a5 has secondary active sulfate transmembrane transporter activity [PMID 17442754]
Other statements:
- slc26a5 (located in cytoplasm) [PMID 17272340]
- slc26a5 (located in membrane) [PMID 17272340]
- slc26a5 (located in plasma membrane) [PMID 17272340]